Possible Homo sapiens genes, matched automatically to the figure's text: CLU, AKR1C4, C2

Caption: The temporal progression of sporulation is shown from top to bottom. Transcription factors and sigma factors are shown in bold, and proteins enclosed in boxes directly participate in signaling between the mother cell and forespore (dashed boxes indicate that trans-septum signaling has not been tested yet). Text color denotes whether the factor has been detected at both the transcript and protein level (black), at either the transcript or protein level (purple), or has not been tested yet at the transcript or protein level (blue). Black arrows delineate transcriptional control of gene expression; red arrows indicate signaling pathways; dashed lines indicate that the regulatory relationship remains unknown; and thick arrows demarcate notable points of divergence from the pathway defined in B. subtilis. AND gates are indicated. Figure is adapted from Fimlaid et al. () under Creative Commons BY 4.0.
Paper: Sporulation and Germination in Clostridial Pathogens. Aimee Shen, et al. Microbiol Spectr. ;7(6):10.1128/microbiolspec.GPP3-0017-2018. PMC6927485, F4
Pathway figure: Diversity in the regulation of the transcriptional programs controlling sporulation in the Firmicutes
